Suds3 (MGI:MGI:1919204)
Organism: Mus musculus
Type: Gene Ontology causal activity model

Annotated activities:
- Suds3 has identical protein binding; input Suds3 [physical interaction: PMID 15489224]
- Suds3 acts causally upstream of or within blastocyst hatching [mutant phenotype: PMID 27869233]
- Suds3 acts causally upstream of or within negative regulation of DNA-templated transcription [direct assay: PMID 15489224]
- Suds3 has protein binding; input Cdk5r1 [physical interaction: PMID 15489224]
- Suds3 has protein binding; input Sin3b [physical interaction: PMID 15489224]
- Suds3 has protein binding; input Sin3a [physical interaction: PMID 15489224]